3,6-anhydro-alpha-L-galactopyranose (cpd23867) in ModelSEED biochemistry

formula C6H10O5, charge 0, mass 162.0; SMILES O[C@H]1[C@@H]2OC[C@H](O[C@H]1O)[C@H]2O; InChIKey DCQFFOLNJVGHLW-DSOBHZJASA-N

Synonyms: (1R,3R,4S,5S,8R)-2,6-dioxabicyclo[3.2.1]octane-3,4,8-triol; (1S,3R,4S,5R,8R)-2,6-dioxabicyclo[3.2.1]octane-3,4,8-triol; 3,6-anhydro-alpha-L-galactose

MetaCyc CPD-13430; ChEBI 83433

Formed in:
- H2O + Neoagaro-oligosaccharides <=> 3,6-anhydro-alpha-L-galactopyranose + agarobiose + D-Galactose (rxn17938, EC 3.2.1.159)
- H2O [inside] + ATP [inside] + 3,6-anhydro-alpha-L-galactopyranose [outside] => ADP [inside] + Phosphate [inside] + H+ [inside] + 3,6-anhydro-alpha-L-galactopyranose [inside] (rxn18408, EC 3.6.3.17)
- H2O + 3,6-anhydro-alpha-L-galactopyranosyl-(1->3)-D-galactose <=> beta D-Galactose + 3,6-anhydro-alpha-L-galactopyranose (rxn22894, EC 3.2.1.159)
- H2O + neoagarotetraose <=> 3,6-anhydro-alpha-L-galactopyranose + agarotriose (rxn22895, EC 3.2.1.159)
- H2O + neoagarohexaose <=> 3,6-anhydro-alpha-L-galactopyranose + agaropentaose (rxn22898, EC 3.2.1.159)
- H2O + 3,6-anhydro-alpha-L-galactopyranosyl-(1->3)-D-galactose <=> Galactose + 3,6-anhydro-alpha-L-galactopyranose (rxn41483)
- H2O + Neoagaro-oligosaccharides <=> Galactose + 3,6-anhydro-alpha-L-galactopyranose + agarobiose (rxn41793)
Consumed in:
- 3,6-anhydro-alpha-L-galactopyranose <=> 3,6-anhydrogalactofuranose (rxn45604)
- H2O + 3,6-anhydro-alpha-L-galactopyranose + NAD-P-OR-NOP <=> 2 H+ + NADH-P-OR-NOP + 3,6-anhydro-L-galactonate (rxn45737, EC 1.2.1.92)
- H2O + NADP + 3,6-anhydro-alpha-L-galactopyranose <=> NADPH + 2 H+ + 3,6-anhydro-L-galactonate (rxn51251)
- H2O + NAD + 3,6-anhydro-alpha-L-galactopyranose <=> NADH + 2 H+ + 3,6-anhydro-L-galactonate (rxn51751)